THE1, receptor-like protein kinase THESEUS 1 (Arabidopsis thaliana)

Lipid-related gene in the LIPID MAPS Proteome Database (LMP011240). Gene ID 835526. UniProt Q9LK35.

Synonyms: GA469.3; GA469_3; THE1; THESEUS1
EC Number: 2.7.11.-
GO function: ATP binding (IEA); protein kinase activity (IDA); protein serine/threonine kinase activity (IEA)
GO process: brassinosteroid mediated signaling pathway (IGI); post-embryonic development (IGI); protein autophosphorylation (IDA); regulation of unidimensional cell growth (IGI); response to brassinosteroid (IGI); unidimensional cell growth (IGI)
GO component: integral component of membrane (IEA); plasma membrane (IDA); plasmodesma (IDA)
Domains: Concanavalin A-like lectin/glucanase domain; Malectin-like carbohydrate-binding domain; Protein kinase domain; Protein kinase, ATP binding site; Protein kinase-like domain; Serine-threonine/tyrosine-protein kinase catalytic domain; Serine/threonine-protein kinase, active site